Pathway figure: Pathways for Acyl-CoA degradation via peroxisomal or mitochondrial Beta-oxidation in diatoms
Paper: The life cycle of fatty acids in oleaginous stramenopiles: from synthesis to maturation and beyond. Yannick Sérès, et al. BMC Plant Biol. 2026;26(NA). PMC13235166, F8

Caption: Schematic representation of the pathways for Acyl-CoA degradation via peroxisomal or mitochondrial β-oxidation in diatoms. CATs: carnitine acyltransferases I and II; ADE: acyl-CoA dehydrogenase; AOX: acyl-CoA oxidase; EHY: enoyl-CoA hydratase; HADH: 3-hydroxyacyl-CoA dehydrogenase; KAT: 3-ketoacyl-CoA thiolase. Adapted from Tanaka et al., 2022 [219]. Created with biorender (https://www.biorender.com)
